Target: sepiapterin reductase
Class: enzyme
Family: Oxidoreductases
Genes: human SPR; mouse Spr; rat Spr

Ligands:
1. SPRi3 (inhibitor, inhibition; pIC50 8.0; human)